# hsa-miR-135b-5p

Organism: Homo sapiens
Source: DIANA-TarBase

Experimentally supported targets (90):
TXNIP SNX16 CFLAR MTDH GRK3 YWHAG SLC39A10 MIER3 PHLPP1 CCNT1 PFKM UBE2D4 ATXN7L1 MAPRE2 THBS1 NAV1 VAMP2 API5 HNRNPD ZNF596 ZFP91 EPB41L2 VLDLR DNM2 ANP32E
GPRASP1 VPS8 ZNF91 ATG2B ELMO2 NUFIP2 ZNF217 CD46 LRPPRC PRKAR1A MRNIP SNX1 RNGTT ZNF12 ZNF441 UBAP1 RRBP1 MERTK SPAG9 JMJD1C MT1E OTUD4 KLF9 CNIH1 MRTFB
C11orf24 PSME4 KXD1 EIF5 GRHL2 AP5M1 PSME3 UBN2 USP15 APP SUPT16H SLC7A2 RBMXL1 PTPN1 SSR2 PAPOLA DCP2 PIK3C2B KMT5C COL4A3 WASF2 ZRANB2 ZFY OAS3 FBF1
PBDC1 PARVA RPL36AL FKBP1A MTREX TMED5 OXTR DUT ZDHHC18 LSM11 CLDN11 TBC1D4 CLEC17A TET2 SS18
